Model summarizing the ABeta-induced actin cytoskeletal abnormalities via SHIP2-PI(3,4)P2-ARAP3-RhoA signaling pathway
Aβ modulates actin cytoskeleton via SHIP2-mediated phosphoinositide metabolism. Hae Nim Lee, et al. Sci Rep. 2019;9:15557. PMC6820556, Figure 6

A model summarizing the Aβ-induced actin cytoskeletal abnormalities via SHIP2-PI(3,4)P2-ARAP3-RhoA signaling pathway.

Automatic matches of the figure's words to Homo sapiens gene names (unchecked): PI3, ARAP3, GSK3B, RHOA
